GEMIN4 (gem (nuclear organelle) associated protein 4)
Signalling relations curated in SPIKE. Organism: Homo sapiens.

- Upstream: MYC activates (+) GEMIN4 by transcription regulation. MYC putative target genes [Zeller 2006, PMID 17093053]
- Interacts with: ILK (Y2H) [PMID 17145710, 17353931]; TSC22D1 (Y2H) [PMID 17145710, 17353931]; DDX20 (Y2H) [PMID 10725331, 17145710]; RIPK2 (Y2H) [PMID 14743216, 17145710]; SNURF (IP) [PMID 17353931]; CDK4 (Y2H) [PMID 17145710, 17353931]; GEMIN5 (Y2H) [PMID 17145710]; SNRPE [PMID 10725331]; SNRPN (Y2H) [PMID 17145710, 17353931]; SNRPB (Y2H) [PMID 10725331, 17145710, 17353931]; SMN1 (Y2H) [PMID 17145710]; GIPC1 (Y2H) [PMID 17145710, 17353931]; RNPS1 (Y2H) [PMID 17145710, 17353931]; GSK3B (Y2H) [PMID 17145710, 17353931]; BRF2 (Y2H) [PMID 17145710, 17353931]; WRAP73 (Y2H) [PMID 17145710]; NFKBIL1 (Y2H) [PMID 17145710, 17353931]; NFKB2 (Y2H) [PMID 14743216, 17145710]; MYC (IP) [PMID 17353931]; PTP4A3 (Y2H) [PMID 17145710, 17353931]; MAP3K1 (Y2H) [PMID 14743216, 17145710]; FIBP (Y2H) [PMID 17145710, 17353931]